Ortholog: fumigaclavine B O-acetyltransferase
KEGG ortholog K19184
Symbol: FGAAT
EC: 2.3.1.205

[Reactions catalysed]
Acetyl-CoA + Fumigaclavine B <=> CoA + Fumigaclavine A (R10200)

[Pathways]
Indole alkaloid biosynthesis (map00901)
Metabolic pathways (map01100)
Biosynthesis of secondary metabolites (map01110)

[Modules]
Fumigaclavine biosynthesis, chanoclavine-I aldehyde => fumigaclavine C (M00964)

[Functional classification]
Enzymes > 2. Transferases > 2.3  Acyltransferases > 2.3.1  Transferring groups other than aminoacyl groups > 2.3.1.205  fumigaclavine B O-acetyltransferase

[References]
Liu X et al. Ergot alkaloid biosynthesis in Aspergillus fumigatus: FgaAT catalyses the acetylation of fumigaclavine B. Chembiochem 10:2325-8 (2009) doi:10.1002/cbic.200900395
